Regulon: GulR regulon
Organism: Ralstonia pickettii 12J
Source: RegPrecise 3
Regulator type: Transcription factor
Size: 9 genes in 2 operons
Method: comparative genomics reconstruction; positions are relative to the first gene's start codon
Biological process: Glucuronate utilization; Galacturonate utilization; Galactarate utilization; Glucarate utilization
Regulator family: LysR
Regulator locus tag: Rpic_4453
Regulog: GulR - Ralstonia

Regulated operons:
- kdgD-kgsD-gudP-gudD2-garD-udh-uxuL-exuT2. Sites: ATCGATTCAAAAACGGTATGGAT at -341 (score 6.2); ATCAATACAAGTTCTGTATTAAT at -106 (score 6.4). Genes: kdgD (Rpic_4452): 5-dehydro-4-deoxyglucarate dehydratase (EC 4.2.1.41); kgsD (Rpic_4451): Alpha-ketoglutaric semialdehyde dehydrogenase (EC 1.2.1.26); gudP (Rpic_4450): D-glucarate permease / D-galactarate permease; gudD2 (Rpic_4449): Glucarate dehydratase (EC 4.2.1.40); garD (Rpic_4448): D-galactarate dehydratase (EC 4.2.1.42); udh (Rpic_4447): Uronate dehydrogenase (EC 1.1.1.203); uxuL (Rpic_4446): Predicted glucuronolactone/galactarolactone lactonase; exuT2 (Rpic_4445): Hexuronate transporter.
- gulR. Sites: ATTAATACAGAACTTGTATTGAT at -256 (score 6.4); ATCCATACCGTTTTTGAATCGAT at -21 (score 6.2). Genes: gulR (Rpic_4453): Predicted hexuronate/glucarate/galactarate utilization regulator, LysR family.
